Relations of Homo sapiens SPIC in Comparative Toxicogenomics Database, through Pathway Commons
This database curates links between chemicals and genes. Its gene-to-gene pairs are inferred by rule, often only because both genes are linked to the same chemical, so the cited papers may not show a direct effect.

SPIC is affected by (-)-demecolcine [PMID 23649840]; Arsenic [PMID 25304211]; CGP 52608 [PMID 28238834]; Vincristine [PMID 23649840]; formaldehyde [PMID 23649840]; methyl methanesulfonate [PMID 23649840].
SPIC is in a complex with RORA.